MNXR196914: reaction in the MetaNetX namespace

Reaction: andilesin D + a reduced two electron carrier = andilesin A + Acceptor
Not balanced or not checked.
Compounds:
- andilesin D (MNXM1368227; seedM:cpd31414), C25H30O6, charge 0, SMILES CC1(C)OC(=O)C=C[C@@]2(C)[C@H]1CC[C@]13C[C@]4(C)C(=O)[C@](C)(C[C@@H]21)[C@]31COC(=O)C1=C4O
- a reduced two electron carrier (MNXM36; metacycM:Donor-H2), H4*, charge 0, SMILES [H][*]([H])([H])[H]
- andilesin A (MNXM148076; chebi:177859), C25H32O6, charge 0, SMILES CC1(C)OC(=O)C=C[C@@]2(C)[C@H]1CC[C@]13C[C@]4(C)C(=O)[C@](C)(C[C@@H]21)[C@]31COC(=O)[C@H]1[C@H]4O
- Acceptor (MNXM8975; keggC:C00028)

The same reaction in each source database:
- ModelSEED rxn44059: Donor-H2 + andilesin D = Acceptor + andilesin A
